Organism: Homo sapiens

Regulation collected from pathway and interaction resources:
- AR (Androgen receptor) regulates transcription of [this gene product] [HTRIdb; PMID 20610535]
- E2F4 (Transcription factor E2F4) induces transcription of [this gene product] [DoRothEA-A, PAZAR, RegNetwork, TRED, DoRothEA confidence A; PMID 21247883]
- ESR2 (Estrogen receptor beta) regulates transcription of [this gene product] [PAZAR; PMID 21235772]
- ETS1 (Protein C-ets-1) regulates transcription of [this gene product] [HOCOMOCO, PAZAR, DoRothEA confidence C; PMID 20019798]
- SMARCA4 (SWI/SNF-related matrix-associated actin-dependent regulator of chromatin subfamily A member 4) regulates transcription of [this gene product] [PAZAR; PMID 19505939]

Intercellular roles and location: intracellular

Target: KLHL21
Identifier: Q9UJP4
Protein name: Kelch-like protein 21